iYali: Transport, ER membrane to nucleus
Organism: Yarrowia lipolytica
1 reaction.

reaction | equation | compartment | EC | gene rule | PMID
1-phosphatidyl-1D-myo-inositol transport, ER membrane-nucleus | 1-phosphatidyl-1D-myo-inositol [endoplasmic reticulum membrane] <=> 1-phosphatidyl-1D-myo-inositol [nucleus] | several | - | - | -